Regulog: YdfL - Bacillales
Species: Bacillales
Database: RegPrecise 3
Biological process: Multidrug resistance
Regulator family: MerR
Regulator type: Transcription factor
Regulation mode: activator
Genomes: Bacillus subtilis subsp. subtilis str. 168 (1 genes); Bacillus cereus ATCC 14579 (1 genes); Bacillus halodurans C-125 (1 genes); Bacillus licheniformis DSM 13 (1 genes)
Most common sites: GACTCTCTACTAACTAGAGGGTT, GACCTTCAAGTTACTTGAAGGTT, GACTCTCCCCTTACTGGAGGGTT, GACCTTCAAGTAACTTGAAGGTT

Regulated gene orthologs, most conserved first:
- ydfK (Putative integral inner membrane protein): 1 of 4 genomes (BSU05450)
- BH3495 (Putative trasporter): 1 of 4 genomes (BH3495)
